(5Z,8Z,11Z,14Z,17Z)-eicosapentaenoate + O2 = (14R)-hydroperoxy-(5Z,8Z,11Z,15E,17Z)-eicosapentaenoate
Rhea reaction RHEA:89575

Left side:
- (5Z,8Z,11Z,14Z,17Z)-eicosapentaenoate [all-cis-5,8,11,14,17-icosapentaenoate]: CHEBI:58562; formula C20H29O2, charge -1; SMILES CC/C=C\C/C=C\C/C=C\C/C=C\C/C=C\CCCC(=O)[O-]
- O2 [dioxygen]: CHEBI:15379; formula O2, charge 0; SMILES O=O
Right side:
- (14R)-hydroperoxy-(5Z,8Z,11Z,15E,17Z)-eicosapentaenoate [141(R)-HPEPE(1−)]: CHEBI:747869; formula C20H29O4, charge -1
Status: approved, chemically balanced.

Literature: PMID:26438098
